Regulog: L13_leader - Bacillales
Species: Bacillales
Database: RegPrecise 3
Biological process: Ribosome biogenesis
Regulator family: RF00555
Regulator type: RNA regulatory element
Genomes: Oceanobacillus iheyensis HTE831 (2 genes); Bacillus subtilis subsp. subtilis str. 168 (2 genes); Bacillus cereus ATCC 14579 (2 genes); Geobacillus kaustophilus HTA426 (2 genes); Bacillus licheniformis DSM 13 (2 genes); Bacillus pumilus SAFR-032 (2 genes); Bacillus amyloliquefaciens FZB42 (2 genes); Anoxybacillus flavithermus WK1 (2 genes)

Regulated gene orthologs, most conserved first:
- rplM (50S ribosomal protein L13): 8 of 8 genomes (OB0151, BSU01490, BC0164, GK0139, BLi00167, BPUM_0136, RBAM_001740, Aflv_0138)
- rpsI (SSU ribosomal protein S9p (S16e)): 8 of 8 genomes (OB0152, BSU01500, BC0165, GK0140, BLi00168, BPUM_0137, RBAM_001750, Aflv_0139)
